Involvment of LINGO-1 in AB accumulation and oligodendrocyte function
Emerging Role of Oligodendrocytes Malfunction in the Progression of Alzheimer's Disease. Kinga Tylek, et al. J Neuroimmune Pharmacol. 2025 Sep 1;20(1). PMC12399730, F1

Involvment of LINGO-1 in Aβ accumulation and oligodendrocyte function. LINGO-1 forms a receptor complex with NgR and p75NTR, which contributes to the progression of Alzheimer's disease by promoting the pathological cleavage of amyloid precursor protein via the β-secretase amyloidogenic pathway, leading to increased Aβ deposition. This complex also activates downstream signaling through the RhoA/ROCK pathway, resulting in impaired oligodendrocyte differentiation and myelination. However, the use of anti-LINGO-1 antibodies or inhibition of LINGO-1 receptor expression has been shown to suppress Aβ plaque formation, promote oligodendrocyte maturation, and enhance myelin integrity

Text mining of the figure suggests these Homo sapiens genes: APP
